SBML model, repository sybila/biodivine-boolean-models: source


Species
- TSC1:TSC2_complex_neuron: symbol csa1842; levels 0-1; hgnc TSC1; Ensembl ENSG00000165699; GeneID 7248; UniProt Q92574 TSC1; hgnc 12362; refseq NM_000368; UniProt P49815 TSC2; Ensembl ENSG00000103197
- mTORC1_complex: symbol csa1849; levels 0-1; GO:0031931; hgnc 24825; refseq NM_022372; GeneID 64223; Ensembl ENSG00000167965; UniProt Q9BVC4 MLST8; hgnc MLST8; Ensembl ENSG00000141564
- GATOR1_complex: symbol csa1855; levels 0-1; GO:0035859; hgnc 24969; refseq NM_006545; Ensembl ENSG00000114388; hgnc NPRL2; GeneID 10641; UniProt Q8WTW4 NPRL2; hgnc 18423
- TSC1:TSC2_complex_neuron: symbol csa1841; levels 0-1; hgnc TSC1; Ensembl ENSG00000165699; GeneID 7248; UniProt Q92574 TSC1; hgnc 12362; refseq NM_000368; UniProt P49815 TSC2; Ensembl ENSG00000103197
- AMPK_complex_neuron: symbol csa1847; levels 0-1; GO:0031588
- mTORC2_complex: symbol csa1848; levels 0-1; GO:0031932; UniProt Q9BPZ7 MAPKAP1; GeneID 79109; hgnc 18752; hgnc MAPKAP1; Ensembl ENSG00000119487; refseq NM_001006617; hgnc 3942
- Calmodulin_complex: symbol csa1844; levels 0-1; Reactome REACT_3178.2; GeneID 801; refseq NM_006888; refseq NM_001363669; UniProt P0DP23 CALM1; hgnc 1442; hgnc CALM1; Ensembl ENSG00000198668
- v-ATPase_complex: symbol csa1853; levels 0-1; GO:0046611
- DDB1:CUL4A_complex: symbol csa1854; levels 0-1; fixed; UniProt Q16531 DDB1; Ensembl ENSG00000167986; refseq NM_001923; hgnc DDB1; hgnc 2717; GeneID 1642; UniProt Q13619 CUL4A; refseq NM_003589
- AMPK_complex_neuron: symbol csa1840; levels 0-1; GO:0031588
- Ragulator:SLC38A9_complex: symbol csa1852; levels 0-1; Ensembl ENSG00000177058; refseq NM_173514; GeneID 153129; hgnc SLC38A9; UniProt Q8NBW4 SLC38A9; hgnc 26907
- sestrin:GATOR2_complex: symbol csa1850; levels 0-1; UniProt P58004 SESN2; refseq NM_031459; hgnc 20746; GeneID 83667; hgnc SESN2; Ensembl ENSG00000130766
- UBE2N:UBE2V1_complex: symbol csa1843; levels 0-1; fixed; hgnc UBE2V1; Ensembl ENSG00000244687; GeneID 7335; hgnc 12494; UniProt Q13404 UBE2V1; refseq NM_021988; Ensembl ENSG00000177889; hgnc UBE2N
- UCHL1:PRKN_complex: symbol csa1846; levels 0-1; GeneID 5071; UniProt O60260 PRKN; refseq NM_004562; hgnc 8607; Ensembl ENSG00000185345; hgnc PRKN; Ensembl ENSG00000154277; hgnc 12513
- GATOR2_complex: symbol csa1851; levels 0-1; fixed; GO:0061700
- SESN2: symbol sa11497; levels 0-1; UniProt P58004 SESN2; refseq NM_031459; hgnc 20746; GeneID 83667; hgnc SESN2; Ensembl ENSG00000130766
- caloric_space_restriction_phenotype: symbol sa11488; levels 0-1; fixed; GO:0061433
- NAD(+)_simple_molecule: symbol sa11565; levels 0-1; KEGG C00003; cas 53-84-9; Reactome REACT_5381.1; PubChem 5893; CHEBI:15846; HMDB HMDB0000902
- AMP_simple_molecule: symbol sa11483; levels 0-1; CHEBI:16027; HMDB HMDB0000045; cas 61-19-8; KEGG C00020; PubChem 6083
- RHEB_lysosome: symbol sa11480; levels 0-1; hgnc RHEB; hgnc 10011; Ensembl ENSG00000106615; UniProt Q15382 RHEB; GeneID 6009; refseq NM_005614
- nicotinamide_simple_molecule: symbol sa11571; levels 0-1; cas 98-92-0; CHEBI:17154; PubChem 936; HMDB HMDB0001406; KEGG C00153
- Ca2+_ion: symbol sa11489; levels 0-1; CHEBI:29108
- leucine_simple_molecule: symbol sa11495; levels 0-1; CHEBI:25017
- energy_space_homeostasis_phenotype: symbol sa11461; levels 0-1; fixed; GO:0097009
- arginine_simple_molecule: symbol sa11502; levels 0-1; CHEBI:29016
- PARP1: symbol sa11566; levels 0-1; hgnc PARP1; UniProt P09874 PARP1; Ensembl ENSG00000143799; hgnc 270; refseq NM_001618; GeneID 142
- DDIT4: symbol sa11481; levels 0-1; fixed; hgnc DDIT4; UniProt Q9NX09 DDIT4; Ensembl ENSG00000168209; hgnc 24944; GeneID 54541; refseq NM_019058
- epilepsy,_space_familial_space_focal_phenotype: symbol sa11499; levels 0-1; OMIM:617118; OMIM:617116; OMIM:604364
- mitochondrial_space_dysfunction_phenotype: symbol sa11578; levels 0-1; GO:0010823
- GSK3B: symbol sa11474; levels 0-1; fixed; hgnc GSK3B; GeneID 2932; Ensembl ENSG00000082701; hgnc 4617; UniProt P49841 GSK3B; refseq NM_001146156
- STK11_acetylated: symbol sa11580; levels 0-1; fixed; Ensembl ENSG00000118046; hgnc STK11; hgnc 11389; GeneID 6794; UniProt Q15831 STK11; refseq NM_000455
- Akt_space_pathway_phenotype: symbol sa11493; levels 0-1; GO:0043491
- DDIT4_phosphorylated: symbol sa11470; levels 0-1; hgnc DDIT4; UniProt Q9NX09 DDIT4; Ensembl ENSG00000168209; hgnc 24944; GeneID 54541; refseq NM_019058
- ROS_simple_molecule: symbol sa11575; levels 0-1; fixed; CHEBI:26523
- PRKN_neuron: symbol sa11482; levels 0-1; fixed; GeneID 5071; UniProt O60260 PRKN; refseq NM_004562; hgnc 8607; Ensembl ENSG00000185345; hgnc PRKN
- PRKN_neuron: symbol sa11464; levels 0-1; fixed; GeneID 5071; UniProt O60260 PRKN; refseq NM_004562; hgnc 8607; Ensembl ENSG00000185345; hgnc PRKN
- resveratrol_drug: symbol sa11641; levels 0-1; fixed; CHEBI:45713
- RPS6KB1_phosphorylated: symbol sa11473; levels 0-1; hgnc 10436; UniProt P23443 RPS6KB1; GeneID 6198; Ensembl ENSG00000108443; hgnc RPS6KB1; refseq NM_003161
- CAMKK2: symbol sa11486; levels 0-1; hgnc 1470; refseq NM_172226; GeneID 10645; UniProt Q96RR4 CAMKK2; hgnc CAMKK2; Ensembl ENSG00000110931
- NAMPT: symbol sa11568; levels 0-1; fixed; hgnc NAMPT; hgnc 30092; UniProt P43490 NAMPT; GeneID 10135; refseq NM_182790; Ensembl ENSG00000105835
- PHLPP1: symbol sa11491; levels 0-1; hgnc 20610; Ensembl ENSG00000081913; hgnc PHLPP1; refseq NM_194449; UniProt O60346 PHLPP1; GeneID 23239
- AKT1_phosphorylated: symbol sa11475; levels 0-1; fixed; GeneID 207; hgnc 391; hgnc AKT1; refseq NM_005163; UniProt P31749 AKT1; Ensembl ENSG00000142208
- parthanatos_phenotype: symbol sa11576; levels 0-1; GO:0070266
- amino_space_acids_simple_molecule_neuron: symbol sa11501; levels 0-1; CHEBI:33704
- apoptosis_phenotype: symbol sa11577; levels 0-1; GO:0006915
- ATP_simple_molecule: symbol sa11465; levels 0-1; CHEBI:15422; PubChem 5957; cas 56-65-5; HMDB HMDB0000538; KEGG C00002
- NAD_space_depletion_phenotype: symbol sa11572; levels 0-1; GO:0019677
- 2''-O-acetyl-ADP-D-ribose_simple_molecule: symbol sa11583; levels 0-1; CHEBI:76279
- glycolysis_phenotype: symbol sa11485; levels 0-1; GO:0045821
- GHRL: symbol sa11468; levels 0-1; fixed; hgnc 18129; Ensembl ENSG00000157017; GeneID 51738; UniProt Q9UBU3 GHRL; refseq NM_016362; hgnc GHRL
- RHEB_lysosome: symbol sa11503; levels 0-1; fixed; hgnc RHEB; hgnc 10011; Ensembl ENSG00000106615; UniProt Q15382 RHEB; GeneID 6009; refseq NM_005614
- catabolism_phenotype: symbol sa11463; levels 0-1; GO:0009056
- amino_space_acids_simple_molecule_lysosome: symbol sa11496; levels 0-1; CHEBI:33704
- UCHL1_neuron: symbol sa11500; levels 0-1; fixed; Ensembl ENSG00000154277; hgnc 12513; UniProt P09936 UCHL1; hgnc UCHL1; GeneID 7345; refseq NM_004181
- STK11: symbol sa11490; levels 0-1; Ensembl ENSG00000118046; hgnc STK11; hgnc 11389; GeneID 6794; UniProt Q15831 STK11; refseq NM_000455
- aging_phenotype: symbol sa11570; levels 0-1; GO:0007568
- MAPK1_phosphorylated_phosphorylated: symbol sa11477; levels 0-1; fixed; Ensembl ENSG00000100030; UniProt P28482 MAPK1; hgnc 6871; GeneID 5594; hgnc MAPK1; refseq NM_002745
- UCHL1_neuron: symbol sa11492; levels 0-1; Ensembl ENSG00000154277; hgnc 12513; UniProt P09936 UCHL1; hgnc UCHL1; GeneID 7345; refseq NM_004181
- NMRK1: symbol sa11569; levels 0-1; fixed; Ensembl ENSG00000106733; UniProt Q9NWW6 NMRK1; GeneID 54981; refseq NM_017881; hgnc 26057; hgnc NMRK1
- autophagy-lysosome_space_system_phenotype: symbol sa11494; levels 0-1; fixed; GO:0006914
- SIRT1: symbol sa11573; levels 0-1; hgnc 14929; GeneID 23411; Ensembl ENSG00000096717; UniProt Q96EB6 SIRT1; refseq NM_012238; hgnc SIRT1
- UCHL1_neuron: symbol sa11471; levels 0-1; fixed; Ensembl ENSG00000154277; hgnc 12513; UniProt P09936 UCHL1; hgnc UCHL1; GeneID 7345; refseq NM_004181
- excitotoxicity_phenotype: symbol sa11574; levels 0-1; fixed; GO:1900451
- PRKN_neuron: symbol sa11484; levels 0-1; fixed; GeneID 5071; UniProt O60260 PRKN; refseq NM_004562; hgnc 8607; Ensembl ENSG00000185345; hgnc PRKN
- PRKN_neuron: symbol sa11476; levels 0-1; fixed; GeneID 5071; UniProt O60260 PRKN; refseq NM_004562; hgnc 8607; Ensembl ENSG00000185345; hgnc PRKN
- nicotinamide_space_riboside_space_(NR)_simple_molecule: symbol sa11567; levels 0-1; fixed; cas 1341-23-7; KEGG C03150; CHEBI:15927; PubChem 439924; HMDB HMDB0000855
- cytosolic_space_calcium_space_ion_space_homeostasis_phenotype: symbol sa11487; levels 0-1; fixed; GO:0051480

Logical rules
- TSC1:TSC2_complex_neuron (csa1842): level 1 if csa1840 = 1 or sa11481 = 1; otherwise 0
   inputs: AMPK_complex_neuron (csa1840) (activates), DDIT4 (activates)
   PMID 21157483, PMID 25324725
- mTORC1_complex: level 1 if (csa1854 = 1 or sa11503 = 1 or csa1852 = 1) and sa11500 = 0; otherwise 0
   inputs: UCHL1_neuron (sa11500) (inhibits), DDB1:CUL4A_complex (activates), RHEB_lysosome (sa11503) (activates), Ragulator:SLC38A9_complex (activates)
   PMID 19143635, PMID 23297343
- GATOR1_complex: level 1 if csa1851 = 0; otherwise 0
   inputs: GATOR2_complex (inhibits)
   PMID 25819761, PMID 26449471, PMID 26721988
- TSC1:TSC2_complex_neuron (csa1841): level 1 if (sa11475 = 1 or sa11477 = 1) and csa1842 = 1; otherwise 0
   inputs: TSC1:TSC2_complex_neuron (csa1842) (activates), AKT1_phosphorylated (activates), MAPK1_phosphorylated_phosphorylated (activates)
   PMID 19143635, PMID 25324725, PMID 23802099, PMID 23361334, PMID 21307646
- AMPK_complex_neuron (csa1847): level 1 if sa11497 = 1; otherwise 0
   inputs: SESN2 (activates)
   PMID 26721988, PMID 26031332
- mTORC2_complex: level 1 if sa11473 = 0 or sa11500 = 1 or csa1842 = 1; otherwise 0
   inputs: RPS6KB1_phosphorylated (inhibits), UCHL1_neuron (sa11500) (activates), TSC1:TSC2_complex_neuron (csa1842) (activates)
   PMID 19995915, PMID 23802099, PMID 21329690, PMID 23297343, PMID 18411301, PMID 21329690
- Calmodulin_complex: level 1 if sa11489 = 1; otherwise 0
   inputs: Ca2+_ion (activates)
   PMID 22012985, PMID 20842175
- v-ATPase_complex: level 1 if sa11496 = 1; otherwise 0
   inputs: amino_space_acids_simple_molecule_lysosome (activates)
   PMID 27621362, PMID 27197071
- AMPK_complex_neuron (csa1840): level 1 if sa11486 = 1 or sa11490 = 1 or sa11641 = 1 or sa11468 = 1 or sa11488 = 1 or sa11461 = 1; otherwise 0
   inputs: CAMKK2 (activates), STK11 (activates), resveratrol_drug (activates), GHRL (activates), caloric_space_restriction_phenotype (activates), energy_space_homeostasis_phenotype (activates)
   PMID 22012985, PMID 16054095, PMID 21157483, PMID 14614828, PMID 22560220, PMID 21778691
- Ragulator:SLC38A9_complex: level 1 if sa11502 = 1 or csa1853 = 1; otherwise 0
   inputs: arginine_simple_molecule (activates), v-ATPase_complex (activates)
   PMID 27621362, PMID 23802099, PMID 21157483, PMID 23361334, PMID 26721988, PMID 20381137
- sestrin:GATOR2_complex: level 1 if sa11497 = 1 and csa1851 = 1; otherwise 0
   inputs: SESN2 (activates), GATOR2_complex (activates)
   PMID 25819761, PMID 26449471, PMID 26721988
- UCHL1:PRKN_complex: level 1 if sa11464 = 1 and sa11500 = 1 and sa11471 = 1 and sa11482 = 0 and sa11484 = 0 and sa11476 = 0; otherwise 0
   inputs: PRKN_neuron (sa11464) (activates), UCHL1_neuron (sa11500) (activates), UCHL1_neuron (sa11471) (activates), PRKN_neuron (sa11482) (inhibits), PRKN_neuron (sa11484) (inhibits), PRKN_neuron (sa11476) (inhibits)
   PMID 25403879
- SESN2: level 1 if sa11497 = 1 and sa11495 = 1; otherwise 0
   inputs: SESN2 (activates), leucine_simple_molecule (activates)
   PMID 26586190, PMID 25819761, PMID 26449471, PMID 26721988
- NAD(+)_simple_molecule: level 1 if sa11567 = 1 and sa11569 = 1 or sa11571 = 1 and sa11568 = 1 or sa11567 = 1 and sa11569 = 1; otherwise 0
   inputs: nicotinamide_space_riboside_space_(NR)_simple_molecule (activates), NMRK1 (activates), nicotinamide_simple_molecule (activates), NAMPT (activates)
   PMID 26785480, PMID 24786309, PMID 26785480, PMID 24786309, PMID 26785480, PMID 24786309
- AMP_simple_molecule: level 1 if sa11485 = 0; otherwise 0
   inputs: glycolysis_phenotype (inhibits)
   PMID 23802099
- RHEB_lysosome (sa11480): level 1 if sa11503 = 1 and csa1842 = 1; otherwise 0
   inputs: RHEB_lysosome (sa11503) (activates), TSC1:TSC2_complex_neuron (csa1842) (activates)
   PMID 25324725, PMID 23361334
- nicotinamide_simple_molecule: level 1 if sa11580 = 1 and sa11565 = 1 and sa11573 = 1 or sa11565 = 1 and sa11566 = 1; otherwise 0
   inputs: STK11_acetylated (activates), NAD(+)_simple_molecule (activates), SIRT1 (activates), PARP1 (activates)
   PMID 26785480, PMID 24093018, PMID 18687677, PMID 24786309, PMID 24582596, PMID 25881554
- Ca2+_ion: level 1 if sa11487 = 1; otherwise 0
   inputs: cytosolic_space_calcium_space_ion_space_homeostasis_phenotype (activates)
   PMID 22012985, PMID 20842175
- leucine_simple_molecule: level 1 if sa11501 = 1; otherwise 0
   inputs: amino_space_acids_simple_molecule_neuron (activates)
   PMID 25819761, PMID 26449471, PMID 26721988
- arginine_simple_molecule: level 1 if sa11496 = 1; otherwise 0
   inputs: amino_space_acids_simple_molecule_lysosome (activates)
   PMID 23802099, PMID 21157483, PMID 23361334, PMID 20381137
- PARP1: level 1 if (sa11575 = 1 or sa11574 = 1) and sa11566 = 1; otherwise 0
   inputs: PARP1 (activates), ROS_simple_molecule (activates), excitotoxicity_phenotype (activates)
   PMID 25881554, PMID 24232095, PMID 21390294
- epilepsy,_space_familial_space_focal_phenotype: level 1 if csa1855 = 1; otherwise 0
   inputs: GATOR1_complex (activates)
   PMID 27208208
- mitochondrial_space_dysfunction_phenotype: level 1 if sa11572 = 1; otherwise 0
   inputs: NAD_space_depletion_phenotype (activates)
   PMID 25881554, PMID 24232095, PMID 21390294
- Akt_space_pathway_phenotype: level 1 if csa1848 = 1 or sa11491 = 0; otherwise 0
   inputs: mTORC2_complex (activates), PHLPP1 (inhibits)
   PMID 25009465, PMID 23802099, PMID 19963289, PMID 23297343, PMID 20574456
- DDIT4_phosphorylated: level 1 if sa11481 = 1 and sa11474 = 1; otherwise 0
   inputs: DDIT4 (activates), GSK3B (activates)
   PMID 19963289
- RPS6KB1_phosphorylated: level 1 if csa1849 = 1; otherwise 0
   inputs: mTORC1_complex (activates)
   PMID 21329690
- CAMKK2: level 1 if csa1844 = 1; otherwise 0
   inputs: Calmodulin_complex (activates)
   PMID 16054096
- PHLPP1: level 1 if sa11500 = 0; otherwise 0
   inputs: UCHL1_neuron (sa11500) (inhibits)
   PMID 23297343, PMID 20574456
- parthanatos_phenotype: level 1 if sa11572 = 1; otherwise 0
   inputs: NAD_space_depletion_phenotype (activates)
   PMID 25881554
- amino_space_acids_simple_molecule_neuron: level 1 if sa11496 = 1; otherwise 0
   inputs: amino_space_acids_simple_molecule_lysosome (activates)
   PMID 25819761, PMID 26449471, PMID 26721988
- apoptosis_phenotype: level 1 if sa11572 = 1; otherwise 0
   inputs: NAD_space_depletion_phenotype (activates)
   PMID 25881554, PMID 20181594, PMID 21390294
- ATP_simple_molecule: level 1 if sa11485 = 1; otherwise 0
   inputs: glycolysis_phenotype (activates)
   PMID 23802099
- NAD_space_depletion_phenotype: level 1 if sa11571 = 1; otherwise 0
   inputs: nicotinamide_simple_molecule (activates)
   PMID 26785480, PMID 20181594, PMID 21390294, PMID 24786309
- 2''-O-acetyl-ADP-D-ribose_simple_molecule: level 1 if sa11580 = 1 and sa11565 = 1 and sa11573 = 1; otherwise 0
   inputs: STK11_acetylated (activates), NAD(+)_simple_molecule (activates), SIRT1 (activates)
   PMID 26785480, PMID 24093018, PMID 18687677, PMID 24786309, PMID 24582596
- glycolysis_phenotype: level 1 if csa1840 = 1; otherwise 0
   inputs: AMPK_complex_neuron (csa1840) (activates)
   PMID 23802099
- catabolism_phenotype: level 1 if csa1840 = 1; otherwise 0
   inputs: AMPK_complex_neuron (csa1840) (activates)
   PMID 23802099
- amino_space_acids_simple_molecule_lysosome: level 1 if sa11494 = 1; otherwise 0
   inputs: autophagy-lysosome_space_system_phenotype (activates)
   PMID 23802099
- STK11: level 1 if sa11580 = 1 and sa11565 = 1 and sa11573 = 1 or sa11483 = 1 or sa11465 = 0; otherwise 0
   inputs: STK11_acetylated (activates), NAD(+)_simple_molecule (activates), SIRT1 (activates), AMP_simple_molecule (activates), ATP_simple_molecule (inhibits)
   PMID 26785480, PMID 24093018, PMID 18687677, PMID 24786309, PMID 24582596, PMID 14614828
- aging_phenotype: level 1 if sa11567 = 0; otherwise 0
   inputs: nicotinamide_space_riboside_space_(NR)_simple_molecule (inhibits)
   PMID 27313027, PMID 26785480, PMID 24786309
- UCHL1_neuron (sa11492): level 1 if csa1846 = 1 and csa1843 = 1; otherwise 0
   inputs: UCHL1:PRKN_complex (activates), UBE2N:UBE2V1_complex (activates)
   PMID 25403879
- SIRT1: level 1 if sa11488 = 1 or sa11641 = 1 or sa11571 = 0 or sa11565 = 1; otherwise 0
   inputs: caloric_space_restriction_phenotype (activates), resveratrol_drug (activates), nicotinamide_simple_molecule (inhibits), NAD(+)_simple_molecule (activates)
   PMID 21364612, PMID 19276888, PMID 19262508, PMID 21658599, PMID 21364612, PMID 22560220